A KEGG ortholog group

Functional classification:
* KEGG Orthology (KO) > Brite Hierarchies > Protein families: genetic information processing > Mitochondrial biogenesis
* KEGG Orthology (KO) > Brite Hierarchies > Protein families: signaling and cellular processes > Transporters
* Mitochondrial biogenesis > Mitochondrial protein import machinery > Matrix > MMC/PAM proteins
* Transporters > Other transporters > Primary active transporters

The ortholog described above: mitochondrial import inner membrane translocase subunit TIM44
KEGG ortholog K17804
Symbol: TIM44

Genes in model organisms:
* Homo sapiens (human): TIMM44
* Mus musculus (house mouse): Timm44
* Drosophila melanogaster (fruit fly): CG11779
* Caenorhabditis elegans (nematode): tin-44
* Saccharomyces cerevisiae (budding yeast): TIM44
* Arabidopsis thaliana (thale cress): TIM44-1, TIM44-2
* Rattus norvegicus (rat): Timm44
* Danio rerio (zebrafish): timm44
* Schizosaccharomyces pombe (fission yeast): tim44
* Oryza sativa japonica (Japanese rice): 4343001

Cross-references:
* GO: 0015450
* TC: 3.A.8.1

References:
* van der Laan M et al. Pam17 is required for architecture and translocation activity of the mitochondrial protein import motor. Mol Cell Biol 25:7449-58 (2005) PMID:16107694
